Candidate Homo sapiens genes, from OCR of the figure and alias matching: COPD, MPO, IFNG, IL6, CCL2, ICAM1, MT-CO2, MUC5B, IL4, IL5, IL13, TJP1, CDH1

Caption: Onset and exacerbation pathogenesis of chronic inflammatory respiratory disease by PM exposure and associated ROS signaling pathway. C-C motif chemokine ligand 2: CCL2; cadherin 1: CDH1; chronic obstructive pulmonary disease: COPD; cyclooxygenase 2: COX2; intercellular adhesion molecule 1: ICAM1; interferon gamma: IFNγ; interleukin: IL; inducible nitric oxide synthase: iNOS; matrix metalloproteinase: MMP; myeloperoxidase: MPO; mucin 5AC: MUC5AC; mucin 5B: MUC5B; nicotinamide adenine dinucleotide phosphate: NADPH; occludin: OLCN; particulate matter: PM; reactive oxygen species: ROS; transforming growth factor beta: TGFβ; tight junction protein 1: TJP1; tumor necrosis factor alpha: TNFα. Created with BioRender.com. accessed on 20 September 2024
Paper: Particulate Matter-Induced Emerging Health Effects Associated with Oxidative Stress and Inflammation. Eun Yeong Lim, et al. Antioxidants (Basel). 2024 Oct;13(10). PMC11505051, F3
Pathway figure: Onset and exacerbation pathogenesis of chronic inflammatory respiratory disease by PM exposure and associated ROS signaling pathway
